very short patch repair endonuclease (EC 3.1.-.-): catalytic mechanism

Very short patch repair protein (VSR) is an endonuclease from Escherichia coli and is a sequence specific mismatch endonuclease. It is responsible for the repair of T:G mismatches arising from the deamination of 5-methylcytosine. E. coli has three discovered systems for mismatched base pair recognition, all with different mechanisms. VSR initiates repair by hydrolysing the phosphate 5' of the mismatched T.
Reference protein: DNA mismatch endonuclease Vsr, vsr (P09184) of Escherichia coli (strain K12)
Reaction: water (CHEBI:15377) + single-stranded DNA (CHEBI:9160) => 2'-deoxynucleoside 3'-monophosphate(2-) (CHEBI:131705) + 5'-end 2'-deoxyribonucleotide(2-) residue (CHEBI:136412) + hydron (CHEBI:15378)

Catalytic residues:
- Thr63 (Thr63 in PDB 1cw0 chain A, CATH 3.40.960.10), main-C: metal ligand
- Asp51 (Asp51 in PDB 1cw0 chain A, CATH 3.40.960.10): metal ligand
- Asp97 (Asp97 in PDB 1cw0 chain A, CATH 3.40.960.10): electrostatic stabiliser
- His69 (His69 in PDB 1cw0 chain A, CATH 3.40.960.10): proton acceptor, proton donor

Mechanism proposal 1 (rating 3 of 3): The pKa of His 69 is raised by hydrogen bonding to Asp 97. Its raised pKa enables His 69 to act as a general base and deprotonate a water molecule. The activated water molecule then nucleophilically attacks the scissile phosphate via an SN2 mechanism, going through a trigonal-bipyramidal transition state. This negatively charged transition state is stabilised by two magnesium ions, and possibly the sidechain of His 64.
Step 1. His69 abstracts a proton from a water which activates it to attack the scissile phosphate via an SN2 mechanism.
Step 2. His 69 protonates the 2' oxygen.
Chemical components: overall product formed, bimolecular nucleophilic substitution, proton transfer, overall reactant used, native state of enzyme regenerated
References: Mechanism of the Escherichia coli DNA T:G-mismatch Endonuclease (Vsr protein) Probed with Thiophosphate-containing Oligodeoxynucleotides (PMID:16188275)
